Reaction: Indole-3-acetaldoxime + CO2 + NADP(+) + H2O = O2 + NADPH + L-tryptophan
Not balanced or not checked.
Compounds:
- Indole-3-acetaldoxime (MNXM1106910; seedM:cpd03466)
- CO2 (MNXM13; chebi:16526), CO2, charge 0, SMILES O=C=O
- NADP(+) (MNXM5; chebi:58349), C21H25N7O17P3, charge -3, SMILES NC(=O)C1=CC=C[N+]([C@@H]2O[C@H](COP(=O)([O-])OP(=O)([O-])OC[C@H]3O[C@@H](N4C=NC5=C4N=CN=C5N)[C@H](OP(=O)([O-])[O-])[C@@H]3O)[C@@H](O)[C@H]2O)=C1
- H2O (WATER; mnx:WATER), H2O, charge 0, SMILES [H]O[H]
- O2 (MNXM735438; chebi:15379), O2, charge 0, SMILES O=O
- NADPH (MNXM738702; chebi:57783), C21H26N7O17P3, charge -4, SMILES NC(=O)C1=CN([C@@H]2O[C@H](COP(=O)([O-])OP(=O)([O-])OC[C@H]3O[C@@H](N4C=NC5=C4N=CN=C5N)[C@H](OP(=O)([O-])[O-])[C@@H]3O)[C@@H](O)[C@H]2O)C=CC1
- L-tryptophan (MNXM741553; chebi:57912), C11H12N2O2, charge 0, SMILES [NH3+][C@@H](CC1=CNC2=C1C=CC=C2)C(=O)[O-]

The same reaction in each source database:
- ModelSEED: NADPH + O2 + L-Tryptophan = H2O + NADP + CO2 + H+ + Indole-3-acetaldoxime

Names: R_L_tryptophan_NADPH_oxygen_oxidoreductase__N_hydroxylating__decarboxylating_; R_L_tryptophan_NADPH_oxygen_oxidoreductase_N_hydroxylating__decarboxylating_; R_R08160_c
EC numbers: 1.14.13.-
Source identifiers: ModelSEED rxn11697
MetaNetX MNXR136720
